Drug: Butalbital, aspirin and caffeine
KEGG drug D11859
Also called: Fiorinal (TN); Lanorinal (TN)

Properties:
Component: Butalbital, Aspirin, Caffeine

Efficacy:
Analgesic

Products:
BUTALBITAL, ASPIRIN, AND CAFFEINE (Chartwell RX), BUTALBITAL, ASPIRIN, AND CAFFEINE (LGM PHARMA SOLUTIONS), BUTALBITAL, ASPIRIN, AND CAFFEINE (Lannett Company), BUTALBITAL, ASPIRIN, AND CAFFEINE (Sandoz), BUTALBITAL, ASPIRIN, AND CAFFEINE (Westminster Pharmaceuticals)

Classification:
USP drug classification > Analgesics > Analgesics Combinations/ Other > Aspirin/ Butalbital/ Caffeine

Comment:
Product: D11859<US>

Cross-references:
CAS: 51005-25-5
PubChem: 433774534
